MNXR174626: Mg2+-ATPase

Reaction: H(+) (MNXM1) [side 1] + PC(20:0/18:2(9Z,12Z)) (MNXM32590) [side 2] + ADP (MNXM40333) [side 1] + phosphate (MNXM9) [side 1] = PC(20:0/18:2(9Z,12Z)) (MNXM32590) [side 1] + ATP (MNXM3) [side 1] + H2O (WATER) [side 1]
Mass and charge balanced. Transport between compartments.
Compounds:
- H(+) (MNXM1; mnx:PROTON), H, charge 1, SMILES [H+]
- PC(20:0/18:2(9Z,12Z)) (MNXM32590; chebi:142701), C46H88NO8P, charge 0, SMILES CCCCC/C=C\C/C=C\CCCCCCCC(=O)O[C@H](COC(=O)CCCCCCCCCCCCCCCCCCC)COP(=O)([O-])OCC[N+](C)(C)C
- ADP (MNXM40333; chebi:456216), C10H12N5O10P2, charge -3, SMILES NC1=NC=NC2=C1N=CN2[C@@H]1O[C@H](COP(=O)([O-])OP(=O)([O-])[O-])[C@@H](O)[C@H]1O
- phosphate (MNXM9; chebi:43474), HO4P, charge -2, SMILES [H]OP(=O)([O-])[O-]
- ATP (MNXM3; chebi:30616), C10H12N5O13P3, charge -4, SMILES NC1=NC=NC2=C1N=CN2[C@@H]1O[C@H](COP(=O)([O-])OP(=O)([O-])OP(=O)([O-])[O-])[C@@H](O)[C@H]1O
- H2O (WATER; mnx:WATER), H2O, charge 0, SMILES [H]O[H]
EC numbers: 3.6.3.1 (Transferred entry: 7.6.2.1)

The same reaction in each source database:
- ModelSEED rxn18299 (Mg2+-ATPase; 3.6.3.1-RXN.ce.metaexp.CPD-8371_CPD-8371; ATP phosphohydrolase (phospholipid-flipping); aminophospholipid-transporting ATPase; flippase; phospholipid-translocating ATPase): H2O [inside] + ATP [inside] + 1-20:0-2-18:2-phosphatidylcholine [inside] = ADP [inside] + Phosphate [inside] + H+ [inside] + 1-20:0-2-18:2-phosphatidylcholine [outside]
